BCLAF1: innate immunity interactions
Curated in InnateDB. Organism: Homo sapiens.

- BMI1 interacts with BCLAF1 (physical association). coimmunoprecipitation, epithelial cell, prostate gland, PMID 24457600; affinity chromatography technology, PMID 24457600
- EGR1 interacts with BCLAF1 (physical association; BCLAF1 dna). chromatin immunoprecipitation assay, monocyte, peripheral blood, PMID 19374776
- RNF2 interacts with BCLAF1 (physical association). anti bait coimmunoprecipitation, epithelial cell, prostate gland, PMID 24457600; affinity chromatography technology, PMID 24457600
- SUZ12 interacts with BCLAF1 (physical association). anti bait coimmunoprecipitation, epithelial cell, prostate gland, PMID 24457600; affinity chromatography technology, PMID 24457600